Oxygen (part 14 of 15)
Homo sapiens, Comparative Toxicogenomics Database, MeSH D010100

- [Genistein co-treated with Oxygen deficiency] affects positive regulation of cell death, in MCF-7 Cells (PMID 23452621)
- Oxygen deficiency inhibits the reaction [Ascorbic Acid results in increased positive regulation of cell death], in PC-3 Cells (PMID 39914626)
- Oxygen deficiency inhibits the reaction [Cisplatin results in increased positive regulation of cell death], in Neuroglia, Cell Line, Tumor (PMID 31586452)
- Oxygen deficiency inhibits the reaction [Doxorubicin results in increased positive regulation of cell death], in K562 Cells (PMID 23725749)
- Oxygen deficiency promotes the reaction [Betulinic Acid results in increased positive regulation of cell death], in Neuroglia, Cell Line, Tumor (PMID 31586452)
- Oxygen deficiency promotes the reaction [Hydrogen Peroxide results in increased positive regulation of cell death], in Colon, Cell Line, Tumor (PMID 25030372)
- Oxygen deficiency promotes the reaction [Methyl Methanesulfonate results in increased positive regulation of cell death], in Colon, Cell Line, Tumor (PMID 25030372)
- [Oxygen deficiency results in increased secretion of HMGB1 protein] which results in increased positive regulation of cell death, in Human Umbilical Vein Endothelial Cells (PMID 28294475)
- [Plant Extracts co-treated with Oxygen deficiency] affects positive regulation of cell death, in MCF-7 Cells (PMID 23452621)
- [Resveratrol co-treated with Oxygen deficiency] affects positive regulation of cell death, in MCF-7 Cells (PMID 23452621)
- tanshinone II A sodium sulfonate inhibits the reaction [[Oxygen deficiency results in increased secretion of HMGB1 protein] which results in increased positive regulation of cell death], in Human Umbilical Vein Endothelial Cells (PMID 28294475)
- 3-(5'-hydroxymethyl-2'-furyl)-1-benzylindazole inhibits the reaction [Oxygen deficiency results in increased positive regulation of cell migration], in Mammary Glands, Human, Cell Line, Tumor (PMID 28574600)
- COL7A1 protein promotes the reaction [TP53 protein mutant form promotes the reaction [Oxygen deficiency results in increased positive regulation of cell migration]], in Lung, Cell Line, Tumor (PMID 30381462)
- diallyl trisulfide inhibits the reaction [Oxygen deficiency results in increased positive regulation of cell migration], in Mammary Glands, Human, Cell Line, Tumor (PMID 28574600)
- LAMC2 protein promotes the reaction [TP53 protein mutant form promotes the reaction [Oxygen deficiency results in increased positive regulation of cell migration]], in Lung, Cell Line, Tumor (PMID 30381462)
- [Oxygen deficiency co-treated with Glucose deficiency] results in decreased positive regulation of cell migration, in Human Umbilical Vein Endothelial Cells (PMID 37643320)
- Oxygen deficiency results in increased positive regulation of cell migration, in Mammary Glands, Human, Cell Line, Tumor (PMID 28574600)
- tanshinone inhibits the reaction [[Oxygen deficiency co-treated with Glucose deficiency] results in decreased positive regulation of cell migration], in Human Umbilical Vein Endothelial Cells (PMID 37643320)
- Chloroquine inhibits the reaction [Oxygen deficiency results in increased positive regulation of cell population proliferation], in Mammary Glands, Human, Cell Line, Tumor (PMID 24273604)
- Oxygen deficiency affects positive regulation of cell population proliferation, in Pulmonary Artery, Myocytes, Smooth Muscle, Cells, Cultured (PMID 24951775)
- [Oxygen deficiency co-treated with Glucose deficiency] results in decreased positive regulation of cell population proliferation, in Human Umbilical Vein Endothelial Cells (PMID 37643320)
- Oxygen deficiency inhibits the reaction [SOD2 protein results in decreased positive regulation of cell population proliferation], in Cell Line, Tumor (PMID 10511315)
- Oxygen deficiency results in decreased positive regulation of cell population proliferation, in K562 Cells (PMID 23725749)
- Oxygen deficiency results in increased positive regulation of cell population proliferation, in Mammary Glands, Human, Cell Line, Tumor (PMID 24273604)
- Resveratrol inhibits the reaction [Oxygen deficiency affects positive regulation of cell population proliferation], in Pulmonary Artery, Myocytes, Smooth Muscle, Cells, Cultured (PMID 24951775)
- tanshinone inhibits the reaction [[Oxygen deficiency co-treated with Glucose deficiency] results in decreased positive regulation of cell population proliferation], in Human Umbilical Vein Endothelial Cells (PMID 37643320)
- [Oxygen deficiency co-treated with Glucose deficiency] results in decreased positive regulation of cell-substrate adhesion, in Human Umbilical Vein Endothelial Cells (PMID 37643320)
- tanshinone inhibits the reaction [[Oxygen deficiency co-treated with Glucose deficiency] results in decreased positive regulation of cell-substrate adhesion], in Human Umbilical Vein Endothelial Cells (PMID 37643320)
- [AICA ribonucleotide results in increased positive regulation of cellular respiration] which results in increased metabolism of Oxygen, in Myeloid Progenitor Cells, Cell Line, Tumor (PMID 33070465)
- Oxygen deficiency results in decreased positive regulation of cellular respiration, in Fibroblasts, Cell Line, Transformed (PMID 25440059)
- betulin analog inhibits the reaction [Oxygen deficiency results in decreased positive regulation of cellular response to gamma radiation], in Mammary Glands, Human, Cell Line, Tumor (PMID 26540049)
- Oxygen deficiency results in decreased positive regulation of cellular response to gamma radiation, in Mammary Glands, Human, Cell Line, Tumor (PMID 26540049)
- Catechin inhibits the reaction [Oxygen deficiency results in increased positive regulation of cellular response to hypoxia], in Kidney Tubules, Proximal, Cell Line (PMID 35883890)
- Oxygen deficiency results in increased positive regulation of cellular response to hypoxia, in Kidney Tubules, Proximal, Cell Line (PMID 35883890)
- TXNRD1 affects the reaction [Catechin inhibits the reaction [Oxygen deficiency results in increased positive regulation of cellular response to hypoxia]], in Kidney Tubules, Proximal, Cell Line (PMID 35883890)
- TXNRD1 inhibits the reaction [Oxygen deficiency results in increased positive regulation of cellular response to hypoxia], in Kidney Tubules, Proximal, Cell Line (PMID 35883890)
- HIF1A protein promotes the reaction [Oxygen deficiency results in increased positive regulation of chromatin binding], in Lung, Cell Line, Tumor (PMID 30381462)
- HIF1A protein promotes the reaction [Oxygen deficiency results in increased positive regulation of chromatin binding], in Lung, Cell Line, Tumor, Chromatin (PMID 30381462)
- HIF1A protein promotes the reaction [[Oxygen deficiency results in increased positive regulation of chromatin binding] which affects the localization of TP53 protein mutant form], in Lung, Cell Line, Tumor, Chromatin (PMID 30381462)
- Oxygen deficiency results in increased positive regulation of chromatin binding, in Lung, Cell Line, Tumor (PMID 30381462)
- [Oxygen deficiency results in increased positive regulation of chromatin binding] which affects the localization of ACTL6A protein, in Lung, Cell Line, Tumor, Chromatin (PMID 30381462)
- [Oxygen deficiency results in increased positive regulation of chromatin binding] which affects the localization of HIF1A protein, in Lung, Cell Line, Tumor, Chromatin (PMID 30381462)
- [Oxygen deficiency results in increased positive regulation of chromatin binding] which affects the localization of SMARCA4 protein, in Lung, Cell Line, Tumor, Chromatin (PMID 30381462)
- [Oxygen deficiency results in increased positive regulation of chromatin binding] which affects the localization of TP53 protein mutant form, in Lung, Cell Line, Tumor, Chromatin (PMID 30381462)
- Oxygen deficiency results in increased positive regulation of copper ion transmembrane transport, in Pulmonary Artery, Endothelial Cells, Cells, Cultured (PMID 24614111)
- Acetylcysteine inhibits the reaction [Oxygen deficiency promotes the reaction [HBEGF protein mutant form results in increased positive regulation of cysteine-type endopeptidase activity involved in apoptotic process]], in Heart, Myoblasts, Cell Line (PMID 19193634)
- benzyloxycarbonyl-valyl-alanyl-aspartyl-fluoromethane inhibits the reaction [Oxygen deficiency promotes the reaction [HBEGF protein mutant form results in increased positive regulation of cysteine-type endopeptidase activity involved in apoptotic process]], in Heart, Myoblasts, Cell Line (PMID 19193634)
- Oxygen deficiency promotes the reaction [HBEGF protein mutant form results in increased positive regulation of cysteine-type endopeptidase activity involved in apoptotic process], in Heart, Myoblasts, Cell Line (PMID 19193634)
- pyrazolanthrone inhibits the reaction [Oxygen deficiency promotes the reaction [HBEGF protein mutant form results in increased positive regulation of cysteine-type endopeptidase activity involved in apoptotic process]], in Heart, Myoblasts, Cell Line (PMID 19193634)
- heclin inhibits the reaction [LINC01588 mRNA inhibits the reaction [Oxygen deficiency results in increased positive regulation of cytolysis]], in Myocytes, Cardiac, Cell Line (PMID 35258167)
- HNRNPL promotes the reaction [LINC01588 mRNA inhibits the reaction [Oxygen deficiency results in increased positive regulation of cytolysis]], in Myocytes, Cardiac, Cell Line (PMID 35258167)
- LINC01588 mRNA inhibits the reaction [Oxygen deficiency results in increased positive regulation of cytolysis], in Myocytes, Cardiac, Cell Line (PMID 35258167)
- Oxygen deficiency results in increased positive regulation of cytolysis, in Myocytes, Cardiac, Cell Line (PMID 35258167)
- Oxygen deficiency results in decreased positive regulation of double-strand break repair via homologous recombination, in Lung, Epithelium, Cell Line (PMID 28472268)
- [Oxygen deficiency affects the activity of NF1 protein] which results in increased positive regulation of endothelial cell proliferation, in Endothelial Cells (PMID 29847659)
- [[VEGFA protein co-treated with Oxygen deficiency] affects the activity of NF1 protein] which results in increased positive regulation of endothelial cell proliferation, in Endothelial Cells (PMID 29847659)
- Oxygen deficiency results in increased positive regulation of epithelial to mesenchymal transition, in Mammary Glands, Human, Epithelial Cells, Cell Line, Tumor (PMID 25351418)
- Oxygen deficiency results in increased positive regulation of exosomal secretion, in Hep G2 Cells (PMID 35179300)
- [Oxygen deficiency co-treated with Blood Glucose deficiency] results in increased positive regulation of extracellular matrix disassembly, in Brain, Microvessels, Endothelial Cells (PMID 31816286)
- zafirlukast inhibits the reaction [[Oxygen deficiency co-treated with Blood Glucose deficiency] results in increased positive regulation of extracellular matrix disassembly], in Brain, Microvessels, Endothelial Cells (PMID 31816286)
- Oxygen deficiency results in increased positive regulation of ferroptosis, in Brain, Hippocampus, Neurons, Cell Line (PMID 38666302)
- voacangine inhibits the reaction [Oxygen deficiency results in increased positive regulation of ferroptosis], in Brain, Hippocampus, Neurons, Cell Line (PMID 38666302)
- diallyl trisulfide inhibits the reaction [Oxygen deficiency results in increased positive regulation of heterotypic cell-cell adhesion], in Mammary Glands, Human, Cell Line, Tumor (PMID 28574600)
- Oxygen deficiency results in increased positive regulation of heterotypic cell-cell adhesion, in Mammary Glands, Human, Cell Line, Tumor (PMID 28574600)
- Oxygen deficiency results in increased positive regulation of histone H3-K27 trimethylation, in Mammary Glands, Human, Epithelial Cells, Cell Line, Tumor (PMID 25351418)
- Oxygen deficiency results in increased positive regulation of histone H3-K9 trimethylation, in MCF-7 Cells (PMID 25043185)
- [GSK3235025 results in decreased expression of PRMT5 protein] inhibits the reaction [[Oxygen deficiency results in increased positive regulation of hydrogen peroxide biosynthetic process] which results in increased abundance of Hydrogen Peroxide], in Kidney (PMID 31885778)
- [Oxygen deficiency results in increased positive regulation of hydrogen peroxide biosynthetic process] which results in increased abundance of Hydrogen Peroxide, in Kidney (PMID 31885778)
- [Oxygen deficiency co-treated with Oxygen] results in decreased positive regulation of hydrogen sulfide biosynthetic process, in Chorionic Villi, Arteries (PMID 28157488)
- 3-(5'-hydroxymethyl-2'-furyl)-1-benzylindazole inhibits the reaction [Oxygen deficiency results in increased positive regulation of hypoxia-inducible factor-1alpha signaling pathway], in Mammary Glands, Human, Cell Line, Tumor (PMID 28574600)
- annonacin inhibits the reaction [Oxygen deficiency results in increased positive regulation of hypoxia-inducible factor-1alpha signaling pathway], in Breast, Cell Line, Tumor (PMID 20423107)
- APEX1 protein inhibits the reaction [RAC1 protein inhibits the reaction [Oxygen deficiency results in increased positive regulation of hypoxia-inducible factor-1alpha signaling pathway]], in Hep G2 Cells (PMID 12719791)
- APEX1 protein promotes the reaction [Oxygen deficiency results in increased positive regulation of hypoxia-inducible factor-1alpha signaling pathway], in Hep G2 Cells (PMID 12719791)
- diallyl trisulfide inhibits the reaction [Oxygen deficiency results in increased positive regulation of hypoxia-inducible factor-1alpha signaling pathway], in Mammary Glands, Human, Cell Line, Tumor (PMID 28574600)
- Minocycline inhibits the reaction [Oxygen deficiency affects positive regulation of hypoxia-inducible factor-1alpha signaling pathway], in Lung, Cell Line, Tumor (PMID 24292262)
- Oxygen deficiency affects positive regulation of hypoxia-inducible factor-1alpha signaling pathway, in Lung, Cell Line, Tumor (PMID 24292262)
- Oxygen deficiency results in increased positive regulation of hypoxia-inducible factor-1alpha signaling pathway, in Hep G2 Cells (PMID 12719791)
- Oxygen deficiency results in increased positive regulation of hypoxia-inducible factor-1alpha signaling pathway, in Breast, Cell Line, Tumor (PMID 20423107)
- Oxygen deficiency results in increased positive regulation of hypoxia-inducible factor-1alpha signaling pathway, in Mammary Glands, Human, Cell Line, Tumor (PMID 28574600)
- pyrrolidine dithiocarbamic acid inhibits the reaction [RAC1 protein inhibits the reaction [Oxygen deficiency results in increased positive regulation of hypoxia-inducible factor-1alpha signaling pathway]], in Hep G2 Cells (PMID 12719791)
- pyrrolidine dithiocarbamic acid promotes the reaction [Oxygen deficiency results in increased positive regulation of hypoxia-inducible factor-1alpha signaling pathway], in Hep G2 Cells (PMID 12719791)
- RAC1 protein inhibits the reaction [Oxygen deficiency results in increased positive regulation of hypoxia-inducible factor-1alpha signaling pathway], in Hep G2 Cells (PMID 12719791)
- 3,5-bis(2-fluorobenzylidene)piperidin-4-one inhibits the reaction [Oxygen deficiency affects positive regulation of I-kappaB phosphorylation], in MCF-7 Cells (PMID 23452621)
- Curcumin inhibits the reaction [Oxygen deficiency affects positive regulation of I-kappaB phosphorylation], in MCF-7 Cells (PMID 23452621)
- Genistein inhibits the reaction [Oxygen deficiency affects positive regulation of I-kappaB phosphorylation], in MCF-7 Cells (PMID 23452621)
- Oxygen deficiency affects positive regulation of I-kappaB phosphorylation, in MCF-7 Cells (PMID 23452621)
- Plant Extracts inhibits the reaction [Oxygen deficiency affects positive regulation of I-kappaB phosphorylation], in MCF-7 Cells (PMID 23452621)
- Resveratrol inhibits the reaction [Oxygen deficiency affects positive regulation of I-kappaB phosphorylation], in MCF-7 Cells (PMID 23452621)
- [Oxygen deficiency results in increased secretion of HMGB1 protein] which results in increased positive regulation of leukocyte adhesion to vascular endothelial cell, in Human Umbilical Vein Endothelial Cells (PMID 28294475)
- tanshinone II A sodium sulfonate inhibits the reaction [[Oxygen deficiency results in increased secretion of HMGB1 protein] which results in increased positive regulation of leukocyte adhesion to vascular endothelial cell], in Human Umbilical Vein Endothelial Cells (PMID 28294475)
- 2-(4-morpholinyl)-8-phenyl-4H-1-benzopyran-4-one inhibits the reaction [voacangine inhibits the reaction [Oxygen deficiency results in increased positive regulation of lipid catabolic process]], in Brain, Hippocampus, Neurons, Cell Line (PMID 38666302)
- 2-(4-morpholinyl)-8-phenyl-4H-1-benzopyran-4-one promotes the reaction [Oxygen deficiency results in increased positive regulation of lipid catabolic process], in Brain, Hippocampus, Neurons, Cell Line (PMID 38666302)
- Oxygen deficiency results in increased positive regulation of lipid catabolic process, in Brain, Hippocampus, Neurons, Cell Line (PMID 38666302)
- voacangine inhibits the reaction [Oxygen deficiency results in increased positive regulation of lipid catabolic process], in Brain, Hippocampus, Neurons, Cell Line (PMID 38666302)
- CYP1A2 gene mutant form inhibits the reaction [Oxygen results in increased positive regulation of macrophage chemotaxis], in Lung (PMID 29180065)
- Oxygen deficiency results in increased positive regulation of microglial cell migration, in Lung, Cell Line, Tumor (PMID 30381462)
- [Oligomycins results in decreased positive regulation of mitochondrial ATP synthesis coupled electron transport] which results in decreased metabolism of Oxygen, in Monocytes, Cell Line, Tumor (PMID 28013001)
- Oxygen deficiency promotes the reaction [cyanoginosin LR results in decreased positive regulation of mitochondrial membrane potential], in Hep G2 Cells (PMID 22539157)
- CYP1A2 gene mutant form inhibits the reaction [Oxygen results in increased positive regulation of neutrophil chemotaxis], in Lung (PMID 29180065)
- [Oxygen deficiency co-treated with Blood Glucose deficiency] results in increased positive regulation of NF-kappaB transcription factor activity, in Brain, Microvessels, Endothelial Cells (PMID 31816286)
- Oxygen deficiency results in increased positive regulation of NF-kappaB transcription factor activity, in PC12 Cells (PMID 26100633)
- Oxygen deficiency results in increased positive regulation of NF-kappaB transcription factor activity, in Hep G2 Cells (PMID 12719791)
- [Oxygen deficiency results in increased positive regulation of NF-kappaB transcription factor activity] which results in increased expression of KCNT2 mRNA, in PC12 Cells (PMID 26100633)
- RAC1 protein promotes the reaction [Oxygen deficiency results in increased positive regulation of NF-kappaB transcription factor activity], in Hep G2 Cells (PMID 12719791)
- zafirlukast inhibits the reaction [[Oxygen deficiency co-treated with Blood Glucose deficiency] results in increased positive regulation of NF-kappaB transcription factor activity], in Brain, Microvessels, Endothelial Cells (PMID 31816286)
- 3,5-bis(2-fluorobenzylidene)piperidin-4-one inhibits the reaction [Oxygen deficiency affects positive regulation of NIK/NF-kappaB signaling], in MCF-7 Cells (PMID 23452621)
- Curcumin inhibits the reaction [Oxygen deficiency affects positive regulation of NIK/NF-kappaB signaling], in MCF-7 Cells (PMID 23452621)
- Genistein inhibits the reaction [Oxygen deficiency affects positive regulation of NIK/NF-kappaB signaling], in MCF-7 Cells (PMID 23452621)
- Oxygen deficiency affects positive regulation of NIK/NF-kappaB signaling, in MCF-7 Cells (PMID 23452621)
- Plant Extracts inhibits the reaction [Oxygen deficiency affects positive regulation of NIK/NF-kappaB signaling], in MCF-7 Cells (PMID 23452621)
- Resveratrol inhibits the reaction [Oxygen deficiency affects positive regulation of NIK/NF-kappaB signaling], in MCF-7 Cells (PMID 23452621)
- [Carbonyl Cyanide p-Trifluoromethoxyphenylhydrazone results in increased positive regulation of oxidative phosphorylation uncoupler activity] which results in increased metabolism of Oxygen, in Monocytes, Cell Line, Tumor (PMID 28013001)
- Catechin inhibits the reaction [Oxygen deficiency results in increased positive regulation of oxidative stress-induced cell death], in Kidney Tubules, Proximal, Cell Line (PMID 35883890)
- Oxygen deficiency results in increased positive regulation of oxidative stress-induced cell death, in Kidney Tubules, Proximal, Cell Line (PMID 35883890)
- TXNRD1 affects the reaction [Catechin inhibits the reaction [Oxygen deficiency results in increased positive regulation of oxidative stress-induced cell death]], in Kidney Tubules, Proximal, Cell Line (PMID 35883890)
- TXNRD1 inhibits the reaction [Oxygen deficiency results in increased positive regulation of oxidative stress-induced cell death], in Kidney Tubules, Proximal, Cell Line (PMID 35883890)
- Oxygen deficiency inhibits the reaction [Methylcholanthrene results in increased positive regulation of oxidoreductase activity], in Hep G2 Cells (PMID 33811995)
- Oxygen deficiency inhibits the reaction [Tetrachlorodibenzodioxin results in increased positive regulation of oxidoreductase activity], in Hep G2 Cells (PMID 33811995)
- Oxygen deficiency affects positive regulation of peptidyl-tyrosine autophosphorylation, in Human Umbilical Vein Endothelial Cells, Cells, Cultured (PMID 8537383)
- Oxygen deficiency affects positive regulation of phosphatidylinositol 3-kinase signaling, in Lung, Cell Line, Tumor (PMID 24292262)
- DICER1 protein inhibits the reaction [Oxygen deficiency results in decreased positive regulation of primary miRNA processing], in MCF-7 Cells (PMID 25351418)
- Oxygen deficiency results in decreased positive regulation of primary miRNA processing, in MCF-7 Cells (PMID 25351418)
- Oxygen deficiency results in increased positive regulation of protein import into nucleus, in Keratinocytes, Cell Line (PMID 29966676)
- [Oxygen deficiency results in increased positive regulation of protein import into nucleus] which affects the localization of NFE2L2 protein, in Keratinocytes, Cell Line (PMID 29966676)
- 2-(4-morpholinyl)-8-phenyl-4H-1-benzopyran-4-one inhibits the reaction [Oxygen deficiency affects positive regulation of protein kinase B signaling], in Pulmonary Artery, Myocytes, Smooth Muscle, Cells, Cultured (PMID 24951775)
- Oxygen deficiency affects positive regulation of protein kinase B signaling, in Lung, Cell Line, Tumor (PMID 24292262)
- Oxygen deficiency affects positive regulation of protein kinase B signaling, in Pulmonary Artery, Myocytes, Smooth Muscle, Cells, Cultured (PMID 24951775)
- Resveratrol inhibits the reaction [Oxygen deficiency affects positive regulation of protein kinase B signaling], in Pulmonary Artery, Myocytes, Smooth Muscle, Cells, Cultured (PMID 24951775)
- [Oxygen deficiency co-treated with Blood Glucose deficiency] results in increased positive regulation of protein localization to nucleus, in Brain, Microvessels, Endothelial Cells (PMID 31816286)
- [[Oxygen deficiency co-treated with Blood Glucose deficiency] results in increased positive regulation of protein localization to nucleus] which affects the localization of RELA protein, in Brain, Microvessels, Endothelial Cells (PMID 31816286)
- Oxygen deficiency results in increased positive regulation of protein localization to nucleus, in Neuroglia, Cell Line, Tumor (PMID 34520103)
- [Oxygen deficiency results in increased positive regulation of protein localization to nucleus] which affects the localization of HIF1A protein, in Neuroglia, Cell Line, Tumor (PMID 34520103)
- [Oxygen deficiency results in increased positive regulation of protein localization to nucleus] which affects the localization of SIRT1 protein, in Neuroglia, Cell Line, Tumor (PMID 34520103)
- zafirlukast inhibits the reaction [[Oxygen deficiency co-treated with Blood Glucose deficiency] results in increased positive regulation of protein localization to nucleus], in Brain, Microvessels, Endothelial Cells (PMID 31816286)
- zafirlukast inhibits the reaction [[[Oxygen deficiency co-treated with Blood Glucose deficiency] results in increased positive regulation of protein localization to nucleus] which affects the localization of RELA protein], in Brain, Microvessels, Endothelial Cells (PMID 31816286)
- bellidifolin inhibits the reaction [[Oxygen deficiency co-treated with Glucose deficiency] results in increased positive regulation of pyroptosis], in Brain, Pericytes, Cell Line (PMID 37127800)
- [Oxygen deficiency co-treated with Glucose deficiency] results in increased positive regulation of pyroptosis, in Brain, Pericytes, Cell Line (PMID 37127800)
- 2-(4-morpholinyl)-8-phenyl-4H-1-benzopyran-4-one inhibits the reaction [voacangine inhibits the reaction [Oxygen deficiency results in increased positive regulation of reactive oxygen species biosynthetic process]], in Brain, Hippocampus, Neurons, Cell Line (PMID 38666302)
- 2-(4-morpholinyl)-8-phenyl-4H-1-benzopyran-4-one promotes the reaction [Oxygen deficiency results in increased positive regulation of reactive oxygen species biosynthetic process], in Brain, Hippocampus, Neurons, Cell Line (PMID 38666302)
- bellidifolin inhibits the reaction [[[[Oxygen deficiency co-treated with Glucose deficiency] affects the localization of GSDMD protein alternative form] which results in increased positive regulation of reactive oxygen species biosynthetic process] which results in increased abundance of Reactive Oxygen Species], in Brain, Pericytes, Mitochondria, Mitochondrial Membranes, Cell Line (PMID 37127800)
- Catechin inhibits the reaction [[Oxygen deficiency results in increased positive regulation of reactive oxygen species biosynthetic process] which results in increased abundance of Reactive Oxygen Species], in Kidney Tubules, Proximal, Cell Line (PMID 35883890)
- heclin inhibits the reaction [LINC01588 mRNA inhibits the reaction [Oxygen deficiency results in increased positive regulation of reactive oxygen species biosynthetic process]], in Myocytes, Cardiac, Cell Line (PMID 35258167)
- HNRNPL promotes the reaction [LINC01588 mRNA inhibits the reaction [Oxygen deficiency results in increased positive regulation of reactive oxygen species biosynthetic process]], in Myocytes, Cardiac, Cell Line (PMID 35258167)
- LINC01588 mRNA inhibits the reaction [Oxygen deficiency results in increased positive regulation of reactive oxygen species biosynthetic process], in Myocytes, Cardiac, Cell Line (PMID 35258167)
- [[[Oxygen deficiency co-treated with Glucose deficiency] affects the localization of GSDMD protein alternative form] which results in increased positive regulation of reactive oxygen species biosynthetic process] which results in increased abundance of Reactive Oxygen Species, in Brain, Pericytes, Mitochondria, Mitochondrial Membranes, Cell Line (PMID 37127800)
- Oxygen deficiency results in increased positive regulation of reactive oxygen species biosynthetic process, in Myocytes, Cardiac, Cell Line (PMID 35258167)
- Oxygen deficiency results in increased positive regulation of reactive oxygen species biosynthetic process, in Brain, Hippocampus, Neurons, Cell Line (PMID 38666302)
- [Oxygen deficiency results in increased positive regulation of reactive oxygen species biosynthetic process] which results in increased abundance of Reactive Oxygen Species, in Kidney Tubules, Proximal, Cell Line (PMID 35883890)
- voacangine inhibits the reaction [Oxygen deficiency results in increased positive regulation of reactive oxygen species biosynthetic process], in Brain, Hippocampus, Neurons, Cell Line (PMID 38666302)
- [cyanoginosin LR co-treated with Oxygen deficiency] results in increased positive regulation of superoxide dismutase activity, in Hep G2 Cells (PMID 22539157)
- [Glucose deficiency co-treated with Oxygen deficiency] results in increased positive regulation of tight junction disassembly, in Heart, Microvessels, Endothelial Cells, Cell Line (PMID 38528077)
- nuciferine inhibits the reaction [[Glucose deficiency co-treated with Oxygen deficiency] results in increased positive regulation of tight junction disassembly], in Heart, Microvessels, Endothelial Cells, Cell Line (PMID 38528077)
- Wortmannin inhibits the reaction [nuciferine inhibits the reaction [[Glucose deficiency co-treated with Oxygen deficiency] results in increased positive regulation of tight junction disassembly]], in Heart, Microvessels, Endothelial Cells, Cell Line (PMID 38528077)
